Pathway figure: Therapeutic effect of oxygen-ozone in controlling of COVID-19 disease
Paper: Potential therapeutic effect of oxygen-ozone in controlling of COVID-19 disease. Bahman Yousefi, et al. Med Gas Res. 2022 Apr-Jun;12(2):33-40. PMC8562402, F1
Candidate Homo sapiens genes, from OCR of the figure and alias matching: KEAP1, NLRP3, CRP
Candidate Mus musculus genes, from OCR of the figure and alias matching: 106821731, Keap1, Nlrp3, Crp

Caption: Proposed therapeutic effects of O3 therapy for the treatment of COVID-19.Note: COVID-19 serves as an ACE2 receptor to enter into human respiratory epithelial cells through its Spike proteins. The transcription factor Nrf2 bound to Keep-1 activated by alkenals. The released Nrf2 translocates into the nucleus and, after binding to Maf, docks on ARE and activates several genes leading to the synthesis of antioxidant proteins. O3 can inhibit apoptosis and degradation of the cartilage matrix by inhibiting the activation of NF-κB resulting in cell survival. O3 has immunomodulatory effects by anti-inflammatory properties by modulating NLRP3, inhibition of cytokine storm (reduction of IL-1β, IL-6, TNF-α, IFN-γ, IL-18, IL-12, GM-CSF), O3 can stimulate cellular and humoral immunity through secondary messengers (H2O2) and NFAT/AP-1 signaling pathway. O3 is a multifunctional drug that can stimulate inflammatory cytokines (IL-1β, IL-6, IFN-γ, TNF-α), anti-inflammatory cytokines (IL-4, IL-10). Biological responses to Nrf2/ARE activation with mild OT oxidative stress increase the levels of direct antioxidants such as GSH, CO, and bilirubin through glutathione and thioredoxin reductase. O3 can reduce biomarkers such as CRP, ESR, and uric acid, which have been shown to reduce CRP in patients with COVID-19. O3 increases oxygenation to the blood and tissues prevents the formation of small thrombosis by secretion of some prostacyclins such as PGI2. O3 increases the expression of HO-1 in endothelial cells, stimulates 2–3 diphosphoglycerates, so more oxygen to the delivered tissues in COVID-19 patients. O3 or its mediators (ozonides [ROS, LOPs]) are capable of oxidizing cysteine and tryptophan residues on S-spike protein and preventing their binding to the ACE2. O2-O3 also affects NO and iNOS signaling pathways. NO, especially by inhibiting palmitoylation of S protein, reduces the viral replication of COVID-19, thus preventing the virus from binding to the ACE2 receptor. ACE2: Angiotensin-converting enzyme 2; AP-1: activating protein-1; ARE: antioxidant response element; CO: carbon monoxide; COVID-19: coronavirus disease 2019; CRP: C-reactive protein; ESR: erythrocyte sedimentation rate; GM-CSF: granulocyte-macrophage colony-stimulating factor; GSH: glutathione; H2O2: hydrogen peroxide; HO-1: heme oxygenase-1; IFN-γ: interferon-γ; IL: interleukin; iNOS: inducible nitric oxide synthase; Keep-1: Kelch like-ECH-associated protein 1; LOP: lipid ozonation product; Maf: musculoaponeurotic fibrosarcoma; NFAT: nuclear factor of activated T-cells; NF-κB: nuclear factor-κB; NLRP3: NOD-, LRR- and pyrin domain-containing protein 3; NO: nitric oxide; Nrf2: nuclear factor erythroid 2-related factor 2; O2: oxygen; O3: ozone; OT: ozone therapy; PGI2: prostaglandin I2; ROS: reactive oxygen species; TNF-α: tomur necrosis factor-α.
